Organism: Streptococcus pneumoniae serotype 4 (strain ATCC BAA-334 / TIGR4)

Sub-pathway: (S)-lactate from pyruvate
Step 1 of 1: L-lactate dehydrogenase, gene ldh (SP_1220), UniProt P0A3M9, EC 1.1.1.27
  (S)-lactate + NAD(+) = pyruvate + NADH + H(+) [RHEA:23444]
  Regulation: Allosterically activated by fructose 1,6-bisphosphate (FBP).
  Location: Cytoplasm
  Function: Catalyzes the conversion of lactate to pyruvate (By similarity). Plays a role in redox balance maintenance (PubMed:36928033). May play a role in enhancing virulence in mice (By similarity). May be considered a potential virulence factor (By similarity).
  Evidence for the pathway: by sequence model

Pathway: pyruvate fermentation to lactate (fermentation) in Streptococcus pneumoniae serotype 4 (strain ATCC BAA-334 / TIGR4).
